MNXR156671: Exchange of AlaArgCys

Reaction: Alanyl-Arginyl-Cysteine [side 1] = Alanyl-Arginyl-Cysteine [side 2]
Mass and charge balanced. Transport between compartments.
Compounds:
- Alanyl-Arginyl-Cysteine (MNXM744598; biggM:alaargcys), C12H25N6O4S, charge 1, SMILES CC([NH3+])C(=O)NC(CCCNC(N)=[NH2+])C(=O)NC(CS)C(=O)[O-]

The same reaction in each source database:
- BiGG EX_alaargcys_e (Exchange of AlaArgCys): Alanyl-Arginyl-Cysteine [model boundary] = Alanyl-Arginyl-Cysteine [extracellular]
